ADAM28: pathway-derived functional interactions
Reactome functional interaction network. Organism: Homo sapiens.

ADAM28 is functionally linked, without direction, to [shared input] ITGA4, ITGB1.